Reaction: D-Sedoheptulose 7-phosphate + Glyceraldehyde <-> D-Ribose 5-phosphate + Xylulose (SABIO-RK)
MetaNetX Reaction: MNXR144325

Escherichia coli: transketolase (EC 2.2.1.1).
  - D-Sedoheptulose 7-phosphate + Glyceraldehyde => Xylulose + D-Ribose 5-phosphate; rate law Michaelis-Menten; recombinant; pH 8.5, 30 °C; Vmax 0.0004167 katal g^-1, Km(Glyceraldehyde) 0.01 M